Organism: Homo sapiens

## Subunits
Double-strand break repair protein MRE11A (MRE11A, UniProt P49959). Component of the MRN complex, which plays a central role in double-strand break (DSB) repair, DNA recombination, maintenance of telomere integrity and meiosis. The complex possesses single-strand endonuclease activity and double-strand- specific 3'-5' exonuclease activity, which are provided by MRE11A. RAD50 may be required to bind DNA ends and hold them in close proximity. This could facilitate searches for short or long regions of sequence homology in the recombining DNA templates, and may also stimulate the activity of DNA ligases and/or restrict the nuclease activity of MRE11A to prevent nucleolytic degradation past a given point. The complex may also be required for DNA damage signaling via activation of the ATM kinase. In telomeres the MRN complex may modulate t-loop formation
Nibrin (NBN, UniProt O60934). Component of the MRE11-RAD50-NBN (MRN complex) which plays a critical role in the cellular response to DNA damage and the maintenance of chromosome integrity. The complex is involved in double-strand break (DSB) repair, DNA recombination, maintenance of telomere integrity, cell cycle checkpoint control and meiosis. The complex possesses single-strand endonuclease activity and double-strand-specific 3'-5' exonuclease activity, which are provided by MRE11A. RAD50 may be required to bind DNA ends and hold them in close proximity. NBN modulate the DNA damage signal sensing by recruiting PI3/PI4-kinase family members ATM, ATR, and probably DNA-PKcs to the DNA damage sites and activating their functions. It can also recruit MRE11 and RAD50 to the proximity of DSBs by an interaction with the histone H2AX. NBN also functions in telomere length maintenance by generating the 3' overhang which serves as a primer for telomerase dependent telomere elongation. NBN is a major player in the control of intra-S-phase checkpoint and there is some evidence that NBN is involved in G1 and G2 checkpoints. The roles of NBS1/MRN encompass DNA damage sensor, signal transducer, and effector, which enable cells to maintain DNA integrity and genomic stability. Forms a complex with RBBP8 to link DNA double-strand break sensing to resection. Enhances AKT1 phosphorylation possibly by association with the mTORC2 complex.
DNA repair protein RAD50 (RAD50, UniProt Q92878), EC 3.6.-.-. Component of the MRN complex, which plays a central role in double-strand break (DSB) repair, DNA recombination, maintenance of telomere integrity and meiosis. The complex possesses single-strand endonuclease activity and double-strand-specific 3'-5' exonuclease activity, which are provided by MRE11A. RAD50 may be required to bind DNA ends and hold them in close proximity. This could facilitate searches for short or long regions of sequence homology in the recombining DNA templates, and may also stimulate the activity of DNA ligases and/or restrict the nuclease activity of MRE11A to prevent nucleolytic degradation past a given point. The complex may also be required for DNA damage signaling via activation of the ATM kinase. In telomeres the MRN complex may modulate t-loop formation.

Enzyme or complex: RAD50-MRE11-NBN-p200-p350 complex